Agmatine biosynthesis in Hamiltonella defensa subsp. Acyrthosiphon pisum (strain 5AT)

Class: Amine and polyamine biosynthesis

Sub-pathway: agmatine from L-arginine
Step 1 of 1: Biosynthetic arginine decarboxylase, gene speA (HDEF_1524), UniProt C4K6F4, EC 4.1.1.19
  L-arginine + H(+) = agmatine + CO2 [RHEA:17641]
  Cofactors: Mg(2+), pyridoxal 5'-phosphate
  Evidence for the pathway: by sequence model
